PROX1 (prospero homeobox 1)
Homo sapiens, TRRUST v2

Content: regulatory links found by sentence-based text mining and checked by hand

Activated targets (4):
- CCNE1 (cyclin E1): PMID 21040746
- CDKN1B (cyclin dependent kinase inhibitor 1B): PMID 17069925
- CDKN1C (cyclin dependent kinase inhibitor 1C): PMID 17069925
- SIX3 (SIX homeobox 3): PMID 11554737

Repressed targets (7):
- IFNG (interferon gamma): PMID 20064070
- CYP7A1 (cytochrome P450 family 7 subfamily A member 1): PMID 23626788
- NR1I2 (nuclear receptor subfamily 1 group I member 2): PMID 22023334
- RGS4 (regulator of G protein signaling 4): PMID 22942256
- AKT2 (AKT serine/threonine kinase 2): PMID 22982861
- NR5A2 (nuclear receptor subfamily 5 group A member 2): PMID 19264593
- TWIST1 (twist family bHLH transcription factor 1): PMID 22982861
